GPI: innate immunity interactions
Curated in InnateDB. Organism: Homo sapiens.

ISG15 interacts with GPI (physical association). affinity chromatography technology, PMID 16009940; unspecified method, epithelial cell, cervical cancer cell line, PMID 16009940